Pathway figure: Repression of pathological cardiac gene expression by CRM1
Paper: The CRM1 Nuclear Export Receptor Controls Pathological Cardiac Gene Expression. Brooke C. Harrison, et al. Mol Cell Biol. 2004 Dec;24(24):10636-10649. PMC533968, F9

Caption: Model for repression of pathological cardiac gene expression by CRM1. Pathological cardiac hypertrophy can be triggered by a number of stress stimuli, including agonists that stimulate the α-adrenergic receptor (α-AR). Hypertrophic stimuli activate the Ca2+-calmodulin-dependent phosphatase calcineurin. Calcineurin dephosphorylates the NFAT transcription factor, driving it to the nucleus, where it stimulates pathological gene expression. Stress signals also stimulate the PKC/PKD pathway, resulting in phosphorylation of HDAC5, which normally binds to repress the function of the MEF2 transcription factor. Phospho-HDAC5 is escorted from the nucleus via a CRM1-dependent pathway, freeing MEF2 to activate downstream target genes that promote pathological hypertrophy. CRM1 inhibitors such as LMB retain HDAC5 in the nucleus, thereby repressing MEF2-dependent transcription. Since MEF2 interacts with NFAT, nuclear retention of HDAC5 is also predicted to suppress NFAT target gene expression. Binding of the bioactive form of thyroid hormone (T3) to its receptor (TR) triggers expression of genes that are associated with increased cardiac contractility and nonpathological cardiac growth, including α-MyHC and SERCA. Nonpathological cardiac gene expression and growth can also be triggered by signaling via IGF receptor (IGF-R) and its downstream effectors, including the AKT kinase. These pathways for cardiac gene expression function independently of CRM1.
